Regulog: XAC0737 - Xanthomonadales
Species: Xanthomonadales
Database: RegPrecise 3
Biological process: Metabolite transport
Regulator family: GntR/MocR
Regulator type: Transcription factor
Genomes: Xanthomonas campestris pv. campestris str. ATCC 33913 (2 genes); Xanthomonas axonopodis pv. citri str. 306 (2 genes)
Most common sites: ATCTGTATTGG-(20)-ATCTGTCCTGG, ATCTGTACTGG-(20)-ATCTGTACTGG

Regulated gene orthologs, most conserved first:
- phzF (Phenazine biosynthesis protein PhzF like): 2 of 2 genomes (XCC3385, XAC0738)
- PF00892 (Permeases of the drug/metabolite transporter (DMT) superfamily): 2 of 2 genomes (XCC3384, XAC0739)
